Catalytic cycle of mammalian FMOs
Organism: Bos taurus. WikiPathways WP3281.
This pathway was inferred from Homo sapiens pathway WP688 with a 100.0% conversion rate.
Classified as: cellular detoxification pathway

Flavin-containing monooxygenases are a group of enzymes that catalyze the oxygenation of substrates, mostly soft nucleophiles via the cofactor flavin. In the catalytic cycle, FMO binds to NADPH and to FAD, causing the reduction of FAD to FADH2. Next, molecular oxygen binds to the complex and is reduced to a hydroperoxide form, called 4a-hydroperoxyflavin. This complex is stable in the absence of a substrate. When a substrate is present, the distal O-atom of the complex is transferred to the substrate yielding an oxygenated product and leaving the flavincomplex 4a-hydroxyflavin that breaks down releasing water. At the end of the cycle, NADP+ is released resulting in FAD as the flavin form to start a next cycle.  
In contrast to cytochrome P450 enzymes, FMOs are generally not induced or inhibited by xenobiotic substances. The five human FMOs are tissue specific: FMO1 is present in the human fetal liver and the adult kidney, FMO2 is present in the lung and FMO3 is present in the adult liver.

Interactions:
- Substrate leads to Substrate-O
- O₂ -- NADP+:FAD-OOH complex
- NADP+:FAD-OOH complex leads to NADP+:FAD-OH complex (promoted by FMO2:FMO3:FMO1:FMO5:FMO4 complex)
- NADP+:FAD-OH complex leads to H₂O
- NADP+:FAD-OH complex leads to NADP+:FAD complex (promoted by FMO2:FMO3:FMO1:FMO5:FMO4 complex)
- NADP+:FAD complex leads to NADP+
- NADP+:FAD complex leads to FAD (promoted by FMO2:FMO3:FMO1:FMO5:FMO4 complex)
- FAD leads to NADP+:FADH2 complex (promoted by FMO2:FMO3:FMO1:FMO5:FMO4 complex)
- NADP+:FADH2 complex leads to NADP+:FAD-OOH complex (promoted by FMO2:FMO3:FMO1:FMO5:FMO4 complex)
- NADP+:FADH2 complex -- NADPH
- H⁺ -- NADP+:FADH2 complex

Genes and proteins (5): FMO2, FMO3, FMO1, FMO5, FMO4

Metabolites: H₂O (HMDB0002111), NADP+ (HMDB0000217), Substrate-O, O₂ (HMDB0001377), FAD-OH, NADPH (HMDB0000221), FAD (HMDB0001248), Substrate, FADH2 (CHEBI:17877), FAD-OOH, H⁺ (CHEBI:15378)

Diagram labels: Endoplasmic reticulum
References:
- Poulsen LL et al. (1995) Multisubstrate flavin-containing monooxygenases: applications of mechanism to specificity. Chem Biol Interact. PMID 7720105
- Cashman JR et al. (2006) Human flavin-containing monooxygenases. Annu Rev Pharmacol Toxicol. PMID 16402899
- Phillips IR et al. (2008) Flavin-containing monooxygenases: mutations, disease and drug response. Trends Pharmacol Sci. PMID 18423897
- Krueger SK et al. (2005) Mammalian flavin-containing monooxygenases: structure/function, genetic polymorphisms and role in drug metabolism. Pharmacol Ther. PMID 15922018
- Elfarra AA et al. (2005) Potential roles of flavin-containing monooxygenases in sulfoxidation reactions of l-methionine, N-acetyl-l-methionine and peptides containing l-methionine. Biochim Biophys Acta. PMID 15680226
- Ziegler DM (1990) Flavin-containing monooxygenases: enzymes adapted for multisubstrate specificity. Trends Pharmacol Sci. PMID 2203193
- Cashman JR (2005) Some distinctions between flavin-containing and cytochrome P450 monooxygenases. Biochem Biophys Res Commun. PMID 16112078
- Hines RN et al. (1994) The mammalian flavin-containing monooxygenases: molecular characterization and regulation of expression. Toxicol Appl Pharmacol. PMID 8128486